MNXR147057: nitrite oxidase

Reaction: 2 nitrite + 2 H(+) + O2 = 2 nitric acid
Mass and charge balanced.
Compounds:
- nitrite (MNXM107; chebi:16301), NO2, charge -1, SMILES O=N[O-]
- H(+) (MNXM1; mnx:PROTON), H, charge 1, SMILES [H+]
- O2 (MNXM735438; chebi:15379), O2, charge 0, SMILES O=O
- nitric acid (MNXM732399; chebi:48107), HNO3, charge 0, SMILES [H]O[N+](=O)[O-]

The same reaction in each source database:
- KEGG R00800 (nitrite oxidase): 2 Nitrite + Oxygen <=> 2 Nitrate
